DNMT3B (DNA (cytosine-5-)-methyltransferase 3 beta)
Signalling relations curated in SPIKE. Organism: Homo sapiens.

- Member of: DNMT3 (complex)
- Upstream: ATM regulates (effect not stated) DNMT3B by phosphorylation [Matsuoka 2007, PMID 17525332]
- Upstream: MIR148B inhibits (-) DNMT3B. Western blot [Duursma 2008, PMID 18367714]
- Upstream: MIR148A inhibits (-) DNMT3B [Duursma 2008, PMID 18367714]
- Upstream: MIR29A inhibits (-) DNMT3B. quantitative RT-PCR [Fabbri 2007, PMID 17890317]
- Upstream: MIR29C inhibits (-) DNMT3B. quantitative RT-PCR [Fabbri 2007, PMID 17890317]
- Upstream: MYC activates (+) DNMT3B by transcription regulation. MYC putative target genes [Zeller 2006, PMID 17093053]
- Upstream: EHMT2 activates (+) DNMT3B by physical interaction [Cedar 2009, PMID 19308066]
- Upstream: miR-29 inhibits (-) DNMT3B [Fabbri 2007, PMID 17890317]
- Interacts with: EHMT2 [PMID 19308066]; EZH2 (Y2H) [PMID 17145710]; SUMO1 (Y2H) [PMID 17145710]; UBE2I (IP) [PMID 16713569]; EED (Y2H) [PMID 17145710]; SETDB1 (Y2H) [PMID 17145710]; HDAC2 [PMID 15120635]